Organism: Homo sapiens
EC: 3.1.3.16, 3.1.3.48
Location: Nucleus; Cytoplasm
General function: Involved in catalytic activity
Specific function: Tyrosine phosphatase that specifically dephosphorylates 'Tyr-142' of histone H2AX (H2AXY142ph). 'Tyr-142' phosphorylation of histone H2AX plays a central role in DNA repair and acts as a mark that distinguishes between apoptotic and repair responses to genotoxic stress. Promotes efficient DNA repair by dephosphorylating H2AX, promoting the recruitment of DNA repair complexes containing MDC1. Its function as histone phosphatase probably explains its role in transcription regulation during organogenesis. Seems to coactivate SIX2, SIX4 and SIX5. May be required for normal development of branchial arches, ear and kidney.
Domains: Hydrolase (PF00702)

Reactions:
Protein tyrosine phosphate + Water = protein tyrosine + Phosphate (experimental data)

Associated metabolites:
Magnesium; Phosphate; Water

Pathways:
Transcriptional misregulation in cancer (map05202)

Gene Ontology:
Biological process: establishment or maintenance of apical/basal cell polarity; establishment of mitotic spindle orientation; embryonic skeletal system morphogenesis; cochlea morphogenesis; cellular protein localization; cell fate commitment; branching involved in ureteric bud morphogenesis; aorta morphogenesis; histone dephosphorylation; double-strand break repair; positive regulation of epithelial cell proliferation; response to ionizing radiation; positive regulation of transcription from RNA polymerase II promoter; semicircular canal morphogenesis; positive regulation of DNA repair; striated muscle tissue development; regulation of neuron differentiation; protein sumoylation; positive regulation of secondary heart field cardioblast proliferation; positive regulation of Notch signaling pathway; anatomical structure morphogenesis; pharyngeal system development; outflow tract morphogenesis; outer ear morphogenesis; otic vesicle morphogenesis; middle ear morphogenesis; metanephros development; lung epithelial cell differentiation; pattern specification process; negative regulation of apoptotic process; transcription, DNA-dependent; sensory perception of sound
Cellular component: nucleus; cytoplasm
Function: catalytic activity
Molecular function: metal ion binding; protein tyrosine phosphatase activity
Process: multicellular organismal process; multicellular organismal development; metabolic process

References:
PMID 15489334, PMID 16421571, PMID 19234442, PMID 9361030, PMID 9020840, PMID 12500905, PMID 9359046, PMID 10464653, PMID 10655545, PMID 10991693, PMID 11409867, PMID 11558900, PMID 12701758, PMID 16441263, PMID 16691597

Protein: Eyes absent homolog 1 (gene EYA1, UniProt Q99502, HMDBP08720, locus 8q13.3)